Pathway figure: Analysis of metabolic pathways among the microbial community
Paper: Metagenomic Analysis Reveals Symbiotic Relationship among Bacteria in Microcystis-Dominated Community. Meili Xie, et al. Front Microbiol. 2016;7:56. PMC4735357, Figure 4

Caption: The analysis of metabolic pathways among the microbial community. The circles in the figure represent the intermediates, the rectangles represent the enzymes. Different filled colors of rectangles represent the groups from the community, among which the white color indicates the absence of the corresponding enzyme in this group. (A) The aerobic biosynthesis pathway of Vitamin B12. The enzymes tagged by red rectangles are absent in Group 5, while the enzymes tagged by blue rectangles are absent in Group 6, but the pathway is completed with the combination of Group 5 and 6. (B) The metabolic pathway of benzoate degradation. In the metabolic diagram, only Group 5 and 8 participate consistently in the process of converting benzoate to 3-oxoadipate, while Group 3 and 6 then catalyze it to 3-oxoadipul-CoA with EC 2.8.3.6, which is absent in both Group 5 and 8 in our analysis. Through this kind of cooperation, the whole community can adapt for the complex environment.
